Pathway figure: Targeted Therapy with Lectifitin‐36 and Lectifitin‐41
Paper: Engineered Dual‐Function Antibody‐Like Proteins to Combat SARS‐CoV‐2‐Induced Immune Dysregulation and Inflammation. Yizhuo Wang, et al. Adv Sci (Weinh). 2025 Oct;12(37). PMC12499391, F1
Text mining of the figure suggests these Homo sapiens genes: ACE2, TNF, CXCL1, CXCL2, CCL2
Text mining of the figure suggests these Mus musculus genes: Ace2, Tnf, Cxcl1, Il1, Cxcl2, Ccl2

Caption: Mechanisms of Targeted Therapy with Lectifitin‐36 and Lectifitin‐41. This figure illustrates the pathogenesis of SARS‐CoV‐2 infection and the therapeutic potential of Lectifitin‐36 and Lectifitin‐41. On the left, SARS‐CoV‐2 spike (S) protein binds to host cell receptors ACE2 and C‐type lectins, triggering complement activation through the lectin pathway. This leads to the production of inflammatory mediators such as C3a and C5a, which activate platelets, induce NETosis, and damage vascular endothelial cells, exacerbating inflammation and lung injury. On the right, Lectifitin‐36 and Lectifitin‐41, antibody‐like proteins (ALPs), block the S protein's interaction with ACE2 and C‐type lectins, inhibiting complement activation and inflammation. This reduces cytokine release, immune cell recruitment, and lung damage in mouse models, highlighting their therapeutic potential in mitigating SARS‐CoV‐2‐induced immune dysfunction. ACE2: Angiotensin‐converting enzyme 2; MBL: Mannose Binding Lectin; NETosis: Neutrophil extracellular trap formation contributing to inflammation; IL: Interleukin; TNF‐α: Tumor necrosis factor‐alpha
